Organism: Solanum tuberosum (Potato)

Member: Stearoyl-[acyl-carrier-protein] 9-desaturase, chloroplastic, UniProt P46253, EC 1.14.19.2
  octadecanoyl-[ACP] + 2 reduced [2Fe-2S]-[ferredoxin] + O2 + 2 H(+) = (9Z)-octadecenoyl-[ACP] + 2 oxidized [2Fe-2S]-[ferredoxin] + 2 H2O [RHEA:11776]
  Cofactors: Fe(2+)
  Location: Plastid, chloroplast. Plastid
  Function: Converts stearoyl-ACP to oleoyl-ACP by introduction of a cis double bond between carbons 9 and 10 of the acyl chain.

Pathway: fatty acid metabolism (lipid metabolism) in Solanum tuberosum (Potato).
